C2 domain containing
Organism: Homo sapiens
Source: HGNC, mainclass

Members (38):
ABR, AIDA, BAIAP3, BCR, C2CD2, C2CD3, C2CD4A, C2CD4B, C2CD4C, C2CD4D, C2CD5, C2CD6, CADPS2, CAPN5, CAPN6, CC2D1A, CC2D1B, CCDC33, HECW1, HECW2, INPP4A, INPP4B, ITCH, ITSN1, ITSN2, NEDD4L, PCLO, PRF1, RAB11FIP1, RAB11FIP2, RAB11FIP5, RGS3, RPGRIP1, RPGRIP1L, SMURF2, SYDE2, TOLLIP, UVRAG